Proposed model for the involvement of the different CK1 isoforms in the Wnt pathway
Coordinated Action of CK1 Isoforms in Canonical Wnt Signaling. Beatriz del Valle-Pérez, et al. Mol Cell Biol. 2011 Jul;31(14):2877-2888. PMC3133391, Fig. 9

Proposed model for the involvement of the different CK1 isoforms in the Wnt pathway. In unstimulated cells (A), inactive CK1ε is bound to p120-catenin and E-cadherin (E-cadh); E-cadherin is also associated with Wnt coreceptor LRP5/6 (LRP). CK1α is interacting with axin. Upon binding of Wnt ligands and the formation of the LRP5/6-Fz complex (B), CK1ε is activated by removal of inhibitory phosphates in its C-terminal tail by the action of an unknown phosphatase. Activated CK1ε phosphorylates Dvl-2 (Dvl), stabilizing the interaction of Dvl-2 with LRP5/6 (C). Binding of Dvl-2 enables LRP5/6 phosphorylation at Thr1479 by the action of CK1γ, which in turn allows the recruitment of axin to the complex (D). Axin-associated CK1α also binds to the Wnt-receptor complex, contributing to LRP5/6 phosphorylation (E). Moreover, CK1α also phosphorylates p120-catenin at Ser268 and E-cadherin, releasing E-cadherin and p120-catenin from the signalosome. CK1ε is released from the complex with p120-catenin, interrupting the input signal. Finally, axin/CK1α complex is released from LRP5/6-Dvl2 complex by the action of a phosphatase that dephosphorylates axin (F).

Automatic matches of the figure's words to Homo sapiens gene names (unchecked): WNT16, WNT4, AXIN2, WNT9A, WNT3, WNT6, WNT8A, WNT3A, WNT9B, AXIN1, WNT1, CSNK1A1, DVL2, WNT2B, DVL1, WNT5B, WNT5A, WNT10B, WNT8B, WNT10A, WNT11, WNT7B, WNT7A, WNT2, DVL3
